Pathway: GMP biosynthesis
Organism: Corynebacterium glutamicum (strain R)

Class: Purine metabolism

Sub-pathway: GMP from XMP (L-Gln route)
Step 1 of 1: GMP synthase [glutamine-hydrolyzing], gene guaA (cgR_0726), UniProt A4QBV0, EC 6.3.5.2
  XMP + L-glutamine + ATP + H2O = GMP + L-glutamate + AMP + diphosphate + 2 H(+) [RHEA:11680]
  Function: Catalyzes the synthesis of GMP from XMP.
  Evidence for the pathway: by sequence model
